Fatty acid biosynthesis in Buchnera aphidicola subsp. Acyrthosiphon pisum (strain APS) (Acyrthosiphon pisum symbiotic bacterium)

Class: Lipid metabolism

Member: Acyl carrier protein, gene acpP (BU352), UniProt P57433
  Location: Cytoplasm
  Function: Carrier of the growing fatty acid chain in fatty acid biosynthesis.
  Evidence for the pathway: by sequence model
Member: 3-oxoacyl-[acyl-carrier-protein] synthase 1, gene fabB (BU092), UniProt P57193, EC 2.3.1.41
  a fatty acyl-[ACP] + malonyl-[ACP] + H(+) => a 3-oxoacyl-[ACP] + holo-[ACP] + CO2 [RHEA:22836]
  (3Z)-decenoyl-[ACP] + malonyl-[ACP] + H(+) => 3-oxo-(5Z)-dodecenoyl-[ACP] + holo-[ACP] + CO2 [RHEA:54940]
  Location: Cytoplasm
  Function: Involved in the type II fatty acid elongation cycle. Catalyzes the elongation of a wide range of acyl-ACP by the addition of two carbons from malonyl-ACP to an acyl acceptor. Can also use unsaturated fatty acids. Catalyzes a key reaction in unsaturated fatty acid (UFA) synthesis, the elongation of the cis-3-decenoyl-ACP produced by FabA.
  Evidence for the pathway: by similarity
Member: 3-oxoacyl-[acyl-carrier-protein] reductase FabG, gene fabG (BU351), UniProt P57432, EC 1.1.1.100
  a (3R)-hydroxyacyl-[ACP] + NADP(+) = a 3-oxoacyl-[ACP] + NADPH + H(+) [RHEA:17397]
Member: Enoyl-[acyl-carrier-protein] reductase [NADH] FabI, gene fabI (BU265), UniProt P57353, EC 1.3.1.9
  a 2,3-saturated acyl-[ACP] + NAD(+) = a (2E)-enoyl-[ACP] + NADH + H(+) [RHEA:10240]
